# Methyl 6-(4-isopropyl-4-methyl-5-oxo-2-imidazolin-2-yl)-m-toluate
KEGG compound C11495

Properties
* Formula: C16H20N2O3
* Exact mass: 288.1474
* Mol weight: 288.3416

Cross-references
* PubChem: 13665
* ChEBI: 6853
* NIKKAJI: J634.689H
